PI3K/AKT/GSK3/mTOR signaling
Roles of PI3K/AKT/GSK3/mTOR Pathway in Cell Signaling of Mental Illnesses. Yasuko Kitagishi, et al. Depress Res Treat. 2012;2012:752563. PMC3535741, Figure 1

Schematic representation of PI3K/AKT/GSK3/mTOR signaling. Examples of molecules known to act on the regulatory pathways are shown. Note that some critical pathways have been omitted for clarity.

Text mining of the figure suggests these Homo sapiens genes: PTEN, TSC1, TSC2, MTOR, CTNNB1
